Organism: Pseudomonas aeruginosa PAO1
Location: Cytoplasmic
General function: regulation of transcription, DNA-templated
Specific function: sequence-specific DNA binding transcription factor activity, DNA binding, sequence-specific DNA binding

Gene Ontology
Function: sequence-specific DNA binding transcription factor activity; DNA binding; sequence-specific DNA binding
Process: regulation of transcription, DNA-templated

Protein: probable transcriptional regulator (PA3027)